Tamoxifen modulation of membrane and nuclear estrogen receptor (ER) signaling
Reprogramming of Mesothelial-Mesenchymal Transition in Chronic Peritoneal Diseases by Estrogen Receptor Modulation and TGF-β1 Inhibition. Robert B. Wilson, et al. Int J Mol Sci. 2020 Jun;21(11):4158. PMC7312018, F4

Tamoxifen modulation of membrane and nuclear estrogen receptor (ER) signaling. Transduction of the extracellular environment occurs at the cell membrane. This is mediated by transforming growth factor-β1 receptor (TGFβ-R), integrin linked kinase (ILK), caveolin ion channels and membrane bound receptor tyrosine kinases (RTKs), for example, epidermal growth factor receptor (EGFR). In the TGF-β1 canonical pathway, TGF-β1 first binds to TβR-II, and then the recruitment of TβR-I occurs. Both receptors then form the TβR complex, in which TβR-II phosphorylates and activates TβR-I. The active TβR-I then phosphorylates SMAD2/3. This results in the cytoplasmic retention of p-SMAD2/3 and association with SMAD4. The resulting SMAD complex is translocated to the nucleus and activates SMAD-dependent transcriptional activity. SMAD7 decreases the stability and activity of TβR-I by inducing receptor degradation. SMAD7 also competes with SMAD4 to associate with SMAD 2/3. Tamoxifen blocks canonical TGF-β1 signaling by inhibiting SMAD2/3 and promoting SMAD7 (red blockade arrows). The activation of the non-receptor tyrosine kinase Src occurs via the phosphorylation of membrane bound RTKs, including estrogen receptor alpha (ER-α). There is a reciprocal phosphorylation of Src, ER-α and RTKs—this is dependent, in part, on the tissue levels of tamoxifen and the expression levels of membrane ER-α. Estrogen, tamoxifen and fulvestrant are agonists of G protein-coupled estrogen receptor-1 (GPER-1). Estrogen regulates Hippo signaling via GPER in breast cancer by phospholipase C (PLC), protein kinase C (PKC), Yes associated protein (YAP), and transcriptional coactivator with PDZ-binding motif (TAZ). In ER-α negative breast cancers, GPER activation turns on the Hippo pathway, causing the phosphorylation of YAP and the cytoplasmic retention of pYAP, which is then marked for proteosomal degradation. However, when the Hippo pathway is turned off (for example by aberrant Src activation), unphosphorylated YAP is able to be translocated to the nucleus and activate transcription targets. Estrogen receptors also influence non-canonical TGF-β1 signaling via PI3K (phosphatidylinositol 3-kinase) and Akt (Protein Kinase B) pathways. Tamoxifen can act as an ER-α antagonist in some tissues (breast) and an ER-α agonist in others (endometrium, osteoblasts, endothelium), hence its pleiotropic effects. It is thus classified as a selective estrogen receptor modulator (SERM) [,].

Candidate Homo sapiens genes, from OCR of the figure and alias matching: TGFB1, TAM, EGF, EGFR, GPER1, ILK, SRC, TF
